Data on one enzyme class from the literature (BRENDA) (part 10 of 22)

Inhibitors (-) (continued):
- pseudohypericin (strong inhibitor of isoform TrxR1); Rattus norvegicus [Sorrentino 2011]
- PX-911 (0.001 mM, a water-soluble prodrug of a palmarumycin CP1 analogue, IC50: 0.0032 mM); Homo sapiens [Powis 2006]
- PX-916 (0.001 mM, a water-soluble prodrug of a palmarumycin CP1 analogue, potent inhibitor of purified human thioredoxin reductase-1, IC50: 0.00028 mM); Homo sapiens [Powis 2006]
- PX-960 (0.001 mM, a water-soluble prodrug of a palmarumycin CP1 analogue, IC50: 0.00027 mM); Homo sapiens [Powis 2006]
- quercetin (0.05 mM, strong inhibitory effect, IC50: 0.97 mM); Rattus norvegicus [Lu 2006]
- reactive oxygen species (0.1 mM, ROS generated by xanthine/xanthine oxidase enhance the inhibitory effect of flavonoids); Rattus norvegicus [Lu 2006]
- Rhein; Rattus norvegicus [Sorrentino 2011]
- sennoside A; Rattus norvegicus [Sorrentino 2011]
- sennoside B; Rattus norvegicus [Sorrentino 2011]
- skyrin glucoside; Rattus norvegicus [Sorrentino 2011]
- sodium aurothiomalate (0.1 mM); Mus musculus [Gray 2007]
- sodium aurothiosulfate (100 nM, 50% inhibition); Rattus norvegicus [Omata 2006]
- sulforaphane (0.04 mM, 50% inhibition after 30 min preincubation in assay with 5,5'-dithiobis(2-nitrobenzoic acid) as substrate); Homo sapiens [Hu 2007]
- theaflavin; Bos taurus, Haemonchus contortus [Du 2009, Hudson 2010]
- theaflavin-3'-monogallate; Bos taurus [Du 2009]
- theaflavin-3,3'-digallate; Bos taurus [Du 2009]
- theaflavin-3-monogallate; Bos taurus [Du 2009]
- trans,trans-curcumin; Homo sapiens [Javvadi 2010]
- trans,trans-curcumin (0.01-0.05 mM, IC50: 0.0015 mM, irreversible inhibition); Homo sapiens [Fang 2005]
- trans,trans-curcumin (IC50: 0.0036 mM, irreversible inhibition after incubation at room temperature for 2 h in vitro); Rattus norvegicus [Fang 2005]
- trans-[bis(2-amino-5-methylthiazole)tetrachlororuthenate(III)] (selective inhibition of TrxR1); Rattus norvegicus [Mura 2007]
- trans-cinnamaldehyde; Homo sapiens, Rattus norvegicus [Chew 2010]
- triphenyl phosphine gold chloride (75 nM, 50% inhibition); Rattus norvegicus [Omata 2006]
- trisodium (4,5-dihydro-1,3-thiazole-2-thiolato-kappaS2)[3,3',3''-(phosphanetriyl-kappaP)tribenzenesulfonato(3-)]aurate(3-); Homo sapiens [Vergara 2010]
- trisodium [3,3',3''-(phosphanetriyl-kappaP)tribenzenesulfonato(3-)](pyrimidine-2-thiolato-kappaS)aurate(3-); Homo sapiens [Vergara 2010]
- Zinc (0.05 mM, 50% inhibition); Bos taurus [Xia 2003]
- Zn2+; Entamoeba histolytica [Arias 2012]
- Zn2+ (0.1-0.2 mM and above); Homo sapiens, Mus musculus [Turanov 2006]
- Zn2+ (enzyme activity is drastically reduced (70%) by 1 mM); Deinococcus radiophilus [Seo 2010]
- Zn2+ (noncompetitive); Meleagris gallopavo [Temel 2017]
- Zn2+ (strong inhibition); Bos taurus [Watabe 1999]

Ki:
- kinetics of theaflavins exhibit a mixed type of competitive and non-competitive inhibition, with Kis 4 mg/ml and Kii 26 mg/ml against coenzyme NADPH, and with Kis 12 mg/ml and Kii 27 mg/ml against substrate 5,5'-dithiobis(2-nitrobenzoic acid); Homo sapiens [Du 2009]
- 0.00001 mM for 2,2'-(hexane-1,6-diyl)di(1,2-benzoselenazol-3(2H)-one) (pH 7.5, temperature not specified in the publication); Escherichia coli [Lu 2013]
- 0.000024 mM for 15-deoxy-D-12,14-PGJ2; Rattus norvegicus [Cassidy 2006]
- 0.00005 mM for 2,2'-(ethane-1,2-diyl)di(1,2-benzoselenazol-3(2H)-one) (pH 7.5, temperature not specified in the publication); Escherichia coli [Lu 2013]
- 0.00052 mM for ebselen (pH 7.5, temperature not specified in the publication); Escherichia coli [Lu 2013]
- 0.00052 mM for ebselen (pH and temperature not specified in the publication); Escherichia coli [Ren 2018]
- 0.0008 mM for 4-hydroxynonenal; Rattus norvegicus [Cassidy 2006]
- 0.001 mM for 3,4-estronequinone; Rattus norvegicus [Cassidy 2006]
- 0.0045 mM for Prostaglandin A2; Rattus norvegicus [Cassidy 2006]
- 0.007 mM for NADP+ (in 50 mM potassium phosphate, pH 7.0, 2 mM EDTA at 30°C); Entamoeba histolytica [Arias 2012]
- 0.013 mM for auranofin (pH 5.5, 60°C); Saccharolobus solfataricus [Ruocco 2004]
- 0.015 mM for NADP+ (at 25°C); Escherichia coli [Williams 1976]
- 0.026 mM for NADP+ (in 50 mM potassium phosphate, pH 7.0, 2 mM EDTA at 30°C); Entamoeba histolytica [Arias 2012]
- 0.033 mM for leukotriene A4 methyl ester; Rattus norvegicus [Cassidy 2006]
- 0.054 mM for azelaic acid (pH 5.5, 60°C); Saccharolobus solfataricus [Ruocco 2004]
- 0.313 mM for NAD+ (in 50 mM potassium phosphate, pH 7.0, 2 mM EDTA at 30°C); Entamoeba histolytica [Arias 2012]
- 1.25-1.3 mM for 1-chloro-2,4-dinitrobenzene (pH and temperature not specified in the publication); Plasmodium berghei [Kapoor 2011]
- 1.478 mM for NAD+ (in 50 mM potassium phosphate, pH 7.0, 2 mM EDTA at 30°C); Entamoeba histolytica [Arias 2012]

IC50:
- black tea extract and theaflavins (mixture of theaflavin, theaflavin-3-monogallate, theaflavin-3'-monogallate and theaflavin-3,3'-digallate) inhibit the purified TrxR1 with IC50 44 mg/ml and 21 mg/ml, respectively; Homo sapiens [Du 2009]
- 0.00000062 mM for trisodium [3,3',3''-(phosphanetriyl-kappaP)tribenzenesulfonato(3-)](pyrimidine-2-thiolato-kappaS)aurate(3-) (isoform TrxR1, in 0.2 M Na/K phosphate buffer (pH 7.4), at 37°C); Homo sapiens [Vergara 2010]
- 0.00000074 mM for auranofin (isoform TrxR1, in 0.2 M Na/K phosphate buffer (pH 7.4), at 37°C); Homo sapiens [Vergara 2010]
- 0.00000096 mM for (4-methylpyrimidine-2-thiolato-kappaS)(1,3,5-triaza-7-phosphatricyclo[3.3.1.13,7]decane-kappaP)gold (isoform TrxR1, in 0.2 M Na/K phosphate buffer (pH 7.4), at 37°C); Homo sapiens [Vergara 2010]
- 0.00000154 mM for (pyridine-2-thiolato-kappaS)[1,1'-(1,3,7-triaza-5-phosphabicyclo[3.3.1]nonane-3,7-diyl-kappaP)diethanone]gold (isoform TrxR1, in 0.2 M Na/K phosphate buffer (pH 7.4), at 37°C); Homo sapiens [Vergara 2010]
- 0.00000155 mM for (4-methylpyrimidine-2-thiolato-kappaS)[1,1'-(1,3,7-triaza-5-phosphabicyclo[3.3.1]nonane-3,7-diyl-kappaP)diethanone]gold (isoform TrxR1, in 0.2 M Na/K phosphate buffer (pH 7.4), at 37°C); Homo sapiens [Vergara 2010]
- 0.00000161 mM for (pyridine-2-thiolato-kappaS)(1,3,5-triaza-7-phosphatricyclo[3.3.1.13,7]decane-kappaP)gold (isoform TrxR1, in 0.2 M Na/K phosphate buffer (pH 7.4), at 37°C); Homo sapiens [Vergara 2010]
- 0.00000167 mM for trisodium (4,5-dihydro-1,3-thiazole-2-thiolato-kappaS2)[3,3',3''-(phosphanetriyl-kappaP)tribenzenesulfonato(3-)]aurate(3-) (isoform TrxR1, in 0.2 M Na/K phosphate buffer (pH 7.4), at 37°C); Homo sapiens [Vergara 2010]
- 0.00000192 mM for (pyrimidine-2-thiolato-kappaS)(1,3,5-triaza-7-phosphatricyclo[3.3.1.13,7]decane-kappaP)gold (isoform TrxR1, in 0.2 M Na/K phosphate buffer (pH 7.4), at 37°C); Homo sapiens [Vergara 2010]
- 0.00000245 mM for auranofin (isoform TrxR2, in 0.2 M Na/K phosphate buffer (pH 7.4), at 37°C); Homo sapiens [Vergara 2010]
- 0.00000406 mM for (4-methylpyrimidine-2-thiolato-kappaS)(1,3,5-triaza-7-phosphatricyclo[3.3.1.13,7]decane-kappaP)gold (isoform TrxR2, in 0.2 M Na/K phosphate buffer (pH 7.4), at 37°C); Homo sapiens [Vergara 2010]
- 0.00000412 mM for (pyridine-2-thiolato-kappaS)(1,3,5-triaza-7-phosphatricyclo[3.3.1.13,7]decane-kappaP)gold (isoform TrxR2, in 0.2 M Na/K phosphate buffer (pH 7.4), at 37°C); Homo sapiens [Vergara 2010]
- 0.00000586 mM for (4-methylpyrimidine-2-thiolato-kappaS)[1,1'-(1,3,7-triaza-5-phosphabicyclo[3.3.1]nonane-3,7-diyl-kappaP)diethanone]gold (isoform TrxR2, in 0.2 M Na/K phosphate buffer (pH 7.4), at 37°C); Homo sapiens [Vergara 2010]
- 0.0000062 mM for (pyridine-2-thiolato-kappaS)[1,1'-(1,3,7-triaza-5-phosphabicyclo[3.3.1]nonane-3,7-diyl-kappaP)diethanone]gold (isoform TrxR2, in 0.2 M Na/K phosphate buffer (pH 7.4), at 37°C); Homo sapiens [Vergara 2010]
- 0.00000673 mM for (pyrimidine-2-thiolato-kappaS)(1,3,5-triaza-7-phosphatricyclo[3.3.1.13,7]decane-kappaP)gold (isoform TrxR2, in 0.2 M Na/K phosphate buffer (pH 7.4), at 37°C); Homo sapiens [Vergara 2010]
- 0.00000682 mM for trisodium (4,5-dihydro-1,3-thiazole-2-thiolato-kappaS2)[3,3',3''-(phosphanetriyl-kappaP)tribenzenesulfonato(3-)]aurate(3-) (isoform TrxR2, in 0.2 M Na/K phosphate buffer (pH 7.4), at 37°C); Homo sapiens [Vergara 2010]
- 0.00000695 mM for trisodium [3,3',3''-(phosphanetriyl-kappaP)tribenzenesulfonato(3-)](pyrimidine-2-thiolato-kappaS)aurate(3-) (isoform TrxR2, in 0.2 M Na/K phosphate buffer (pH 7.4), at 37°C); Homo sapiens [Vergara 2010]
- 0.0000171 mM for methylmercury (TrxR from liver, pH and temperature not specified in the publication); Mus musculus [Wagner 2010]
- 0.00005826 mM for (4-hydroxylthiophenolato)(4'-toyl-2,2':6',2''-terpyridine)platinum(II) chloride (in 50 mM Tris-HCl, pH 8.0, at 37°C); Homo sapiens [Lo 2009]
- 0.00006977 mM for (4-hydroxylthiophenolato)(2,2':6',2''-terpyridine)platinum(II) chloride (in 50 mM Tris-HCl, pH 8.0, at 37°C); Homo sapiens [Lo 2009]
- 0.00007002 mM for (4-ammoniothiophenolato)(4'-toyl-2,2':6',2''-terpyridine)platinum(II) nitrate (in 50 mM Tris-HCl, pH 8.0, at 37°C); Homo sapiens [Lo 2009]
- 0.00007426 mM for (N-acetyl-4-aminothiophenolato)(2,2':6',2''-terpyridine)platinum(II) chloride (in 50 mM Tris-HCl, pH 8.0, at 37°C); Homo sapiens [Lo 2009]
- 0.00007442 mM for (4-ammoniothiophenolato)(2,2':6',2''-terpyridine)platinum(II) chloride (in 50 mM Tris-HCl, pH 8.0, at 37°C); Homo sapiens [Lo 2009]
- 0.00007786 mM for (N-acetyl-4-aminothiophenolato)(4'-toyl-2,2':6',2''-terpyridine)platinum(II) nitrate (in 50 mM Tris-HCl, pH 8.0, at 37°C); Homo sapiens [Lo 2009]
- 0.000078 mM for methylmercury (TrxR from kidney, pH and temperature not specified in the publication); Mus musculus [Wagner 2010]
- 0.000082 mM for 5-methoxy-1,2-dimethyl-3-[1-oxo-2-(2,4,6-trifluorophenyl)ethyl]indole-4,7-dione (in 100 mM potassium phosphate buffer, pH 7.4, at 22°C); Rattus norvegicus [Yan 2009]
- 0.00012 mM for aurothioglucose (IC50: 120 nM); Fasciola hepatica [Maggioli 2004]
- 0.000146 mM for 2-hydroxymethyl-5-methoxy-1-methyl-3-[(2,4,6-trifluorophenoxy)methyl]indole-4,7-dione (in 100 mM potassium phosphate buffer, pH 7.4, at 22°C); Rattus norvegicus [Yan 2009]
- 0.000158 mM for methylmercury (TrxR from brain, pH and temperature not specified in the publication); Mus musculus [Wagner 2010]
- 0.00016 mM for dichloro[N(4)-ortho-chlorophenyl-2-acetylpyridinethiosemicarbazonato]antimony(III) (pH 7.0, 37°C); Rattus norvegicus [Parrilha 2014]
- 0.00023 mM for chloro[N(4)-ortho-chlorophenyl-2-acetylpyridinethiosemicarbazonato]gold(III)dichloroaurate(I) (pH 7.0, 37°C); Rattus norvegicus [Parrilha 2014]
- 0.00027 mM for PX-960 (0.001 mM, a water-soluble prodrug of a palmarumycin CP1 analogue, IC50: 0.00027 mM); Homo sapiens [Powis 2006]
- 0.00028 mM for PX-916 (0.001 mM, a water-soluble prodrug of a palmarumycin CP1 analogue, potent inhibitor of purified human thioredoxin reductase-1, IC50: 0.00028 mM); Homo sapiens [Powis 2006]
- 0.0003 mM for (1E,4Z,6E)-5-hydroxy-1,7-bis(4-hydroxy-3-methoxyphenyl)hepta-1,4,6-trien-3-one (pH 7.4, 37°C); Homo sapiens [Qiu 2008]
- 0.00035 mM for palmarumycin CP1 (0.001 mM, the naphthoquinone spiroketal fungal metabolite palmarumycin CP1 is a potent inhibitor of thioredoxin reductase-1, IC50: 0.00035 mM); Homo sapiens [Powis 2006]
- 0.00036 mM for 15-deoxy-D-12,14-PGJ2 (0.06 mM, IC50: 0.00036 mM); Rattus norvegicus [Cassidy 2006]
- 0.0005 mM for (1E,4Z,6E)-5-hydroxy-1-(4-hydroxy-3-methoxyphenyl)-7-(5-methyl-2-furyl)hepta-1,4,6-trien-3-one (pH 7.4, 37°C); Homo sapiens [Qiu 2008]
- 0.0005 mM for 1,1'-sulfanediylbis(2,4-dinitrobenzene) (IC50: 0.0005 mM); Plasmodium falciparum [Andricopulo 2006]
- 0.00052 mM for (2E,5E)-2,5-bis[(4-hydroxy-3,5-dimethoxyphenyl)methylidene]cyclopentanone (pH 7.4, 25°C); Sus scrofa [Liu 2008]
- 0.0008 mM for (1E,4Z,6E)-5-hydroxy-7-[5-(hydroxymethyl)-2-furyl]-1-(4-methoxyphenyl)hepta-1,4,6-trien-3-one (pH 7.4, 37°C); Homo sapiens [Qiu 2008]
- 0.00086 mM for (3E,5E)-3,5-bis[(4-hydroxy-3,5-dimethoxyphenyl)methylidene]piperidin-4-one (pH 7.4, 25°C); Sus scrofa [Liu 2008]
- 0.001 mM for (1E,4Z,6E)-5-hydroxy-1-(4-hydroxy-3-methoxyphenyl)-7-[5-(hydroxymethyl)-2-furyl]hepta-1,4,6-trien-3-one (pH 7.4, 37°C); Homo sapiens [Qiu 2008]
- 0.001 mM for diphenylene iodonium (IC50: 0.001 mM); Mus musculus [Gray 2007]
- 0.0013 mM for (1E,4Z,6E)-5-hydroxy-7-[5-(hydroxymethyl)-2-furyl]-1-phenylhepta-1,4,6-trien-3-one (pH 7.4, 37°C); Homo sapiens [Qiu 2008]
- 0.0015 mM for trans,trans-curcumin (0.01-0.05 mM, IC50: 0.0015 mM, irreversible inhibition); Homo sapiens [Fang 2005]
- 0.0016 mM for (1E,4Z,6E)-5-hydroxy-1,7-bis(5-methyl-2-furyl)hepta-1,4,6-trien-3-one (pH 7.4, 37°C); Homo sapiens [Qiu 2008]
- 0.0017 mM for (1E,4E)-1,5-bis(4-hydroxy-3,5-dimethoxyphenyl)penta-1,4-dien-3-one (pH 7.4, 25°C); Sus scrofa [Liu 2008]
- 0.0018 mM for (1E,4E)-1,5-bis(3,4-dihydroxyphenyl)penta-1,4-dien-3-one (pH 7.4, 25°C); Sus scrofa [Liu 2008]
- 0.002 mM for (1E,4Z,6E)-5-hydroxy-7-[5-(hydroxymethyl)-2-furyl]-1-(3,4,5-trimethoxyphenyl)hepta-1,4,6-trien-3-one (pH 7.4, 37°C); Homo sapiens [Qiu 2008]
- 0.002 mM for 4,6-dinitro-2,1,3-benzothiadiazole (IC50: 0.002 mM); Homo sapiens [Andricopulo 2006]
- 0.002 mM for 4-nitro-2,1,3-benzothiadiazole (IC50: 0.002 mM); Plasmodium falciparum [Andricopulo 2006]
- 0.002 mM for 6,7-dinitroquinoxaline (IC50: 0.002 mM); Plasmodium falciparum [Andricopulo 2006]
- 0.00225 mM for 1-chloro-2,4-dinitrobenzene (pH 7.8, 37°C); Haemonchus contortus [Lu 2013]
- 0.0025 mM for Cu2+ (in 50 mM potassium phosphate, pH 7.0, 2 mM EDTA at 30°C); Entamoeba histolytica [Arias 2012]
- 0.0027 mM for 4-[6-fluoro-1-(phenylsulfonyl)-1H-indol-2-yl]-4-hydroxycyclohexa-2,5-dien-1-one (pH 7.5, determined after 60 min incubation of recombinant rat TrxR with 5,5'-dithiobis(2-nitrobenzoic acid) as substrate, irreversible); Rattus norvegicus [Chew 2008]
- 0.0029 mM for 4-hydroxy-4-[1-(phenylsulfonyl)-1H-indol-2-yl]cyclohexa-2,5-dien-1-one (pH 7.5, determined after 60 min incubation of recombinant rat TrxR with 5,5'-dithiobis(2-nitrobenzoic acid) as substrate, irreversible); Rattus norvegicus [Chew 2008]
- 0.003 mM for (1E,4E)-1,5-bis(3-bromo-4-hydroxy-5-methoxyphenyl)penta-1,4-dien-3-one (pH 7.4, 25°C); Sus scrofa [Liu 2008]
- 0.0032 mM for PX-911 (0.001 mM, a water-soluble prodrug of a palmarumycin CP1 analogue, IC50: 0.0032 mM); Homo sapiens [Powis 2006]
- 0.0033 mM for (2E,5E)-2,5-bis(4-hydroxybenzylidene)cyclopentanone (pH 7.4, 25°C); Sus scrofa [Liu 2008]
- 0.0033 mM for Benzyl isothiocyanate (25°C, 30 min preincubation in assay with 5,5'-dithiobis(2-nitrobenzoic acid) as substrate); Homo sapiens [Hu 2007]
- 0.0034 mM for Zn2+ (in 50 mM potassium phosphate, pH 7.0, 2 mM EDTA at 30°C); Entamoeba histolytica [Arias 2012]
- 0.0036 mM for curcumin (IC50: 0.0036 mM); Rattus norvegicus [Fang 2006]
- 0.0036 mM for trans,trans-curcumin (IC50: 0.0036 mM, irreversible inhibition after incubation at room temperature for 2 h in vitro); Rattus norvegicus [Fang 2005]
- 0.0038 mM for 4-hydroxy-2-nonenal (0.005-0.025 mM, IC50: 0.0038 mM, irreversible inhibition); Rattus norvegicus [Fang 2006]
- 0.004 mM for 1,1'-sulfanediylbis(2,4-dinitrobenzene) (IC50: 0.004 mM); Homo sapiens [Andricopulo 2006]
- 0.004 mM for chaetocin (using 5,5'-dithiobis(2-nitrobenzoic acid) as substrate, in 100 mM potassium phosphate (pH 7.0), at 22°C); Homo sapiens [Tibodeau 2009]
- 0.0042 mM for (2E,5E)-2,5-bis(3-bromo-4-hydroxy-5-methoxybenzylidene)cyclopentanone (pH 7.4, 25°C); Sus scrofa [Liu 2008]
- 0.0046 mM for (3E,5E)-3,5-bis(3-bromo-4-hydroxy-5-methoxybenzylidene)piperidin-4-one (pH 7.4, 25°C); Sus scrofa [Liu 2008]
- 0.0046 mM for pseudohypericin (isoform TrxR1, at 25°C in 0.2 M Na, K-phosphate buffer (pH 7.4)); Rattus norvegicus [Sorrentino 2011]
- 0.0048 mM for (2E,6E)-2,6-bis(3,4-dihydroxybenzylidene)cyclohexanone (pH 7.4, 25°C); Sus scrofa [Liu 2008]
- 0.0051 mM for (2E,6E)-2-(4-hydroxybenzylidene)-6-(4-hydroxy-3-methoxybenzylidene)cyclohexanone (pH 7.4, 37°C); Homo sapiens [Qiu 2008]
- 0.0063 mM for (1E,4E)-1,5-bis(4-hydroxyphenyl)penta-1,4-dien-3-one (pH 7.4, 25°C); Sus scrofa [Liu 2008]
- 0.0063 mM for 4-(5-fluoro-1,3-benzothiazol-2-yl)-4-hydroxycyclohexa-2,5-dien-1-one (pH 7.5, determined after 60 min incubation of recombinant rat TrxR with 5,5'-dithiobis(2-nitrobenzoic acid) as substrate, irreversible); Rattus norvegicus [Chew 2008]
- 0.0064 mM for (2E,6E)-2,6-bis[(4-hydroxy-3,5-dimethoxyphenyl)methylidene]cyclohexanone (pH 7.4, 25°C); Sus scrofa [Liu 2008]
- 0.0065 mM for 4-(1,3-benzothiazol-2-yl)-4-hydroxycyclohexa-2,5-dien-1-one (pH 7.5, determined after 60 min incubation of recombinant rat TrxR with 5,5'-dithiobis(2-nitrobenzoic acid) as substrate, irreversible); Rattus norvegicus [Chew 2008]
- 0.007 mM for 5-fluoro-2-hydroxycinnamaldehyde (1 h incubation with recombinant TrxR, in TE buffer, at 25°C); Rattus norvegicus [Chew 2010]
- 0.0079 mM for pseudohypericin (isoform TrxR2, at 25°C in 0.2 M Na, K-phosphate buffer (pH 7.4)); Rattus norvegicus [Sorrentino 2011]
- 0.008 mM for 2-chloro-1,3-dinitro-5-(trifluoromethyl)benzene (IC50: 0.008 mM); Plasmodium falciparum [Andricopulo 2006]
- 0.0081 mM for (2E,5E)-2,5-bis(3,4-dihydroxybenzylidene)cyclopentanone (pH 7.4, 25°C); Sus scrofa [Liu 2008]
- 0.0083 mM for 3-(4-[[2-(1-hydroxy-4-oxocyclohexa-2,5-dien-1-yl)-1H-indol-1-yl]sulfonyl]phenyl)propanoic acid (pH 7.5, determined after 60 min incubation of recombinant rat TrxR with 5,5'-dithiobis(2-nitrobenzoic acid) as substrate, irreversible); Rattus norvegicus [Chew 2008]
- 0.0086 mM for 2-aminothiazolium [trans-tetrachlorobis(2-aminothiazole)ruthenate(III)]; Rattus norvegicus [Mura 2007]
- 0.0089 mM for (2E,6E)-2,6-bis(3-bromo-4-hydroxy-5-methoxybenzylidene)cyclohexanone (pH 7.4, 25°C); Sus scrofa [Liu 2008]
- 0.0098 mM for 3-(4-[[6-fluoro-2-(1-hydroxy-4-oxocyclohexa-2,5-dien-1-yl)-1H-indol-1-yl]sulfonyl]phenyl)propanoic acid (pH 7.5, determined after 60 min incubation of recombinant rat TrxR with 5,5'-dithiobis(2-nitrobenzoic acid) as substrate, irreversible); Rattus norvegicus [Chew 2008]
- 0.01 mM for 4,5-dinitro-1,3-benzodioxole (IC50: 0.01 mM); Plasmodium falciparum [Andricopulo 2006]
- 0.01 mM for 4,6-dinitro-2,1,3-benzothiadiazole (IC50: 0.01 mM); Plasmodium falciparum [Andricopulo 2006]
- 0.01 mM for 5-nitro-2,1,3-benzothiadiazole (IC50: 0.01 mM); Plasmodium falciparum [Andricopulo 2006]
- 0.01 mM for trans,trans-curcumin (pH and temperature not specified in the publication); Homo sapiens [Javvadi 2010]
- 0.012 mM for 4-hydroxynonenal (0.06 mM, IC50: 0.012 mM); Rattus norvegicus [Cassidy 2006]
- 0.0137 mM for (1E,4E)-1,5-bis(3,5-di-tert-butyl-4-hydroxyphenyl)penta-1,4-dien-3-one (pH 7.4, 25°C); Sus scrofa [Liu 2008]
- 0.0138 mM for (1E,4Z,6E)-5-hydroxy-7-(4-hydroxyphenyl)-1-(3,4,5-trimethoxyphenyl)hepta-1,4,6-trien-3-one (pH 7.4, 37°C); Homo sapiens [Qiu 2008]
- 0.017 mM for 2-benzoyloxycinnamaldehyde (1 h incubation with recombinant TrxR, in TE buffer, at 25°C); Rattus norvegicus [Chew 2010]
- 0.018 mM for theaflavin-3-monogallate (in 50 mM potassium phosphate, 1 mM EDTA, pH 7.5); Bos taurus [Du 2009]
- 0.0184 mM for (3E,5E)-3-[(2,5-di-tert-butyl-4-hydroxyphenyl)methylidene]-5-[(3,5-di-tert-butyl-4-hydroxyphenyl)methylidene]piperidin-4-one (pH 7.4, 25°C); Sus scrofa [Liu 2008]
- 0.019 mM for Ag+ (pH 7.5, 50°C); Meleagris gallopavo [Temel 2017]
- 0.0191 mM for theaflavin-3'-monogallate (in 50 mM potassium phosphate, 1 mM EDTA, pH 7.5); Bos taurus [Du 2009]
- 0.02 mM for (1E,4Z,6E)-5-hydroxy-1-(4-hydroxyphenyl)-7-(2-thienyl)hepta-1,4,6-trien-3-one (pH 7.4, 37°C); Homo sapiens [Qiu 2008]
- 0.02 mM for (1E,4Z,6E)-5-hydroxy-7-(4-hydroxy-3-methoxyphenyl)-1-(4-hydroxyphenyl)hepta-1,4,6-trien-3-one (pH 7.4, 37°C); Homo sapiens [Qiu 2008]
- 0.02 mM for 1,1'-sulfanediylbis[2-nitro-4-(trifluoromethyl)benzene] (IC50: 0.02 mM); Plasmodium falciparum [Andricopulo 2006]
- 0.02 mM for 3,4-estronequinone (0.032 mM, IC50: 0.02 mM); Rattus norvegicus [Cassidy 2006]
- 0.0205 mM for allyl isothiocyanate (25°C, 30 min preincubation in assay with 5,5'-dithiobis(2-nitrobenzoic acid) as substrate); Homo sapiens [Hu 2007]
- 0.0216 mM for theaflavin-3,3'-digallate (in 50 mM potassium phosphate, 1 mM EDTA, pH 7.5); Bos taurus [Du 2009]
- 0.0233 mM for (1E,4Z,6E)-5-hydroxy-7-(4-hydroxyphenyl)-1-phenylhepta-1,4,6-trien-3-one (pH 7.4, 37°C); Homo sapiens [Qiu 2008]
- 0.0238 mM for trans-[bis(2-amino-5-methylthiazole)tetrachlororuthenate(III)]; Rattus norvegicus [Mura 2007]
- 0.0241 mM for (2E,6E)-2,6-bis(4-hydroxybenzylidene)cyclohexanone (pH 7.4, 25°C); Sus scrofa [Liu 2008]
- 0.0249 mM for (2E,6E)-2-[(4-hydroxyphenyl)methylidene]-6-[(3,4,5-trimethoxyphenyl)methylidene]cyclohexanone (pH 7.4, 37°C); Homo sapiens [Qiu 2008]
- 0.0253 mM for 2-hydroxycinnamaldehyde (1 h incubation with recombinant TrxR, in TE buffer, at 25°C); Rattus norvegicus [Chew 2010]
- 0.03 mM for 1,3-dinitro-5-(trifluoromethyl)benzene (IC50: 0.03 mM); Plasmodium falciparum [Andricopulo 2006]
- 0.0306 mM for (3E,5E)-3,5-bis[(3,4-dimethoxyphenyl)methylidene]piperidin-4-one (pH 7.4, 25°C); Sus scrofa [Liu 2008]
- 0.0382 mM for curcumin (pH 7.4, 25°C); Sus scrofa [Liu 2008]
- 0.0383 mM for (1E,4Z,6E)-1,7-di-2-furyl-5-hydroxyhepta-1,4,6-trien-3-one (pH 7.4, 37°C); Homo sapiens [Qiu 2008]
- 0.04 mM for 6-nitroquinoxaline (IC50: 0.04 mM); Plasmodium falciparum [Andricopulo 2006]
- 0.04 mM for sulforaphane (25°C, 30 min preincubation in assay with 5,5'-dithiobis(2-nitrobenzoic acid) as substrate); Homo sapiens [Hu 2007]
- 0.0407 mM for (2E,5E)-2,5-bis[(3,5-di-tert-butyl-4-hydroxyphenyl)methylidene]cyclopentanone (pH 7.4, 25°C); Sus scrofa [Liu 2008]
- 0.0453 mM for (2E,6E)-2,6-bis[(3,4-dimethoxyphenyl)methylidene]cyclohexanone (pH 7.4, 25°C); Sus scrofa [Liu 2008]
- 0.0462 mM for (3E,5E)-3,5-bis(3,4-dihydroxybenzylidene)piperidin-4-one (pH 7.4, 25°C); Sus scrofa [Liu 2008]
- 0.049 mM for hypericin (isoform TrxR2, at 25°C in 0.2 M Na, K-phosphate buffer (pH 7.4)); Rattus norvegicus [Sorrentino 2011]
- 0.05 mM for (1E,4Z,6E)-1-(2-bromophenyl)-5-hydroxy-7-(4-hydroxyphenyl)hepta-1,4,6-trien-3-one (pH 7.4, 37°C); Homo sapiens [Qiu 2008]
- 0.05 mM for 4-nitro-2,1,3-benzothiadiazole (IC50: 0.05 mM); Homo sapiens [Andricopulo 2006]
- 0.057 mM for (1E,4Z,6E)-5-hydroxy-7-(4-hydroxy-3-methoxyphenyl)-1-phenylhepta-1,4,6-trien-3-one (pH 7.4, 37°C); Homo sapiens [Qiu 2008]
- 0.06 mM for theaflavin (IC50 above 0.06 mM, in 50 mM potassium phosphate, 1 mM EDTA, pH 7.5); Bos taurus [Du 2009]
- 0.0622 mM for (1E,4Z,6E)-1-[4-(dimethylamino)phenyl]-5-hydroxy-7-[5-(hydroxymethyl)-2-furyl]hepta-1,4,6-trien-3-one (pH 7.4, 37°C); Homo sapiens [Qiu 2008]
- 0.0636 mM for 2-benzyloxycinnamaldehyde (1 h incubation with recombinant TrxR, in TE buffer, at 25°C); Rattus norvegicus [Chew 2010]
- 0.068 mM for Prostaglandin A2 (0.06 mM, IC50: 0.068 mM); Rattus norvegicus [Cassidy 2006]
- 0.071 mM for (3E,5E)-3,5-bis(4-hydroxybenzylidene)-4-oxopiperidinium (pH 7.4, 25°C); Sus scrofa [Liu 2008]
- 0.0713 mM for trans-cinnamaldehyde (1 h incubation with recombinant TrxR, in TE buffer, at 25°C); Rattus norvegicus [Chew 2010]
- 0.075 mM for phenethyl isothiocyanate (25°C, 30 min preincubation in assay with 5,5'-dithiobis(2-nitrobenzoic acid) as substrate); Homo sapiens [Hu 2007]
- 0.0761 mM for 4-(1,3-benzoxazol-2-yl)-4-hydroxycyclohexa-2,5-dien-1-one (pH 7.5, determined after 60 min incubation of recombinant rat TrxR with 5,5'-dithiobis(2-nitrobenzoic acid) as substrate, irreversible); Rattus norvegicus [Chew 2008]
- 0.08 mM for 4,5-dinitro-1,3-benzodioxole (IC50: 0.08 mM); Homo sapiens [Andricopulo 2006]
- 0.084 mM for Rhein (isoform TrxR1, at 25°C in 0.2 M Na, K-phosphate buffer (pH 7.4)); Rattus norvegicus [Sorrentino 2011]
- 0.0844 mM for 5-fluoro-2-hydroxycinnamaldehyde (1 h incubation with recombinant TrxR, in TE buffer, at 25°C); Escherichia coli [Chew 2010]
- 0.09 mM for 5-nitro-2,1,3-benzothiadiazole (IC50: 0.09 mM); Homo sapiens [Andricopulo 2006]
- 0.0994 mM for 2-benzoyloxycinnamaldehyde (1 h incubation with recombinant TrxR, in TE buffer, at 25°C); Escherichia coli [Chew 2010]
- 0.1 mM for 2-chloro-1,3-dinitro-5-(trifluoromethyl)benzene (IC50: 0.1 mM); Homo sapiens [Andricopulo 2006]
- 0.1 mM for 2-pentoxycinnamaldehyde (1 h incubation with recombinant TrxR, in TE buffer, at 25°C); Rattus norvegicus [Chew 2010]
- 0.1043 mM for 4-(1-benzothien-2-yl)-4-hydroxycyclohexa-2,5-dien-1-one (pH 7.5, determined after 60 min incubation of recombinant rat TrxR with 5,5'-dithiobis(2-nitrobenzoic acid) as substrate, irreversible); Rattus norvegicus [Chew 2008]
- 0.123 mM for Rhein (isoform TrxR2, at 25°C in 0.2 M Na, K-phosphate buffer (pH 7.4)); Rattus norvegicus [Sorrentino 2011]
- 0.132 mM for physcion (isoform TrxR2, at 25°C in 0.2 M Na, K-phosphate buffer (pH 7.4)); Rattus norvegicus [Sorrentino 2011]
- 0.14 mM for 6,7-dinitroquinoxaline (IC50: 0.14 mM); Homo sapiens [Andricopulo 2006]
- 0.15 mM for 1,1'-sulfanediylbis[2-nitro-4-(trifluoromethyl)benzene] (IC50: 0.15 mM); Homo sapiens [Andricopulo 2006]
- 0.18 mM for aloe emodin (isoform TrxR1, at 25°C in 0.2 M Na, K-phosphate buffer (pH 7.4)); Rattus norvegicus [Sorrentino 2011]
- 0.181 mM for chrysophanol (isoform TrxR2, at 25°C in 0.2 M Na, K-phosphate buffer (pH 7.4)); Rattus norvegicus [Sorrentino 2011]
- 0.185 mM for physcion (isoform TrxR1, at 25°C in 0.2 M Na, K-phosphate buffer (pH 7.4)); Rattus norvegicus [Sorrentino 2011]
- 0.194 mM for chrysophanol (isoform TrxR1, at 25°C in 0.2 M Na, K-phosphate buffer (pH 7.4)); Rattus norvegicus [Sorrentino 2011]
- 0.198 mM for hypericin (isoform TrxR1, at 25°C in 0.2 M Na, K-phosphate buffer (pH 7.4)); Rattus norvegicus [Sorrentino 2011]
- 0.2 mM for 1,3-dinitro-5-(trifluoromethyl)benzene (IC50: 0.2 mM); Homo sapiens [Andricopulo 2006]
- 0.2 mM for 1,4-dihydroxyanthroquinone (IC50 above 0.2 mM, isoform TrxR1, at 25°C in 0.2 M Na, K-phosphate buffer (pH 7.4)); Rattus norvegicus [Sorrentino 2011]
- 0.2 mM for 1,4-dihydroxyanthroquinone (IC50 above 0.2 mM, isoform TrxR2, at 25°C in 0.2 M Na, K-phosphate buffer (pH 7.4)); Rattus norvegicus [Sorrentino 2011]
- 0.2 mM for 1,8-dihydroxyanthroquinone (IC50 above 0.2 mM, isoform TrxR1, at 25°C in 0.2 M Na, K-phosphate buffer (pH 7.4)); Rattus norvegicus [Sorrentino 2011]
- 0.2 mM for 5-nitro-1,3-benzodioxole (IC50: 0.2 mM); Homo sapiens [Andricopulo 2006]
- 0.2 mM for 6-nitroquinoxaline (IC50: 0.2 mM); Homo sapiens [Andricopulo 2006]
- 0.2 mM for aloe emodin (IC50 above 0.2 mM, isoform TrxR2, at 25°C in 0.2 M Na, K-phosphate buffer (pH 7.4)); Rattus norvegicus [Sorrentino 2011]
- 0.2 mM for aloin A (IC50 above 0.2 mM, isoform TrxR1, at 25°C in 0.2 M Na, K-phosphate buffer (pH 7.4)); Rattus norvegicus [Sorrentino 2011]
- 0.2 mM for aloin A (IC50 above 0.2 mM, isoform TrxR2, at 25°C in 0.2 M Na, K-phosphate buffer (pH 7.4)); Rattus norvegicus [Sorrentino 2011]
- 0.2 mM for anthrone (IC50 above 0.2 mM, isoform TrxR1, at 25°C in 0.2 M Na, K-phosphate buffer (pH 7.4)); Rattus norvegicus [Sorrentino 2011]
- 0.2 mM for anthrone (IC50 above 0.2 mM, isoform TrxR2, at 25°C in 0.2 M Na, K-phosphate buffer (pH 7.4)); Rattus norvegicus [Sorrentino 2011]
- 0.2 mM for frangulin A (IC50 above 0.2 mM, isoform TrxR1, at 25°C in 0.2 M Na, K-phosphate buffer (pH 7.4)); Rattus norvegicus [Sorrentino 2011]
- 0.2 mM for frangulin A (IC50 above 0.2 mM, isoform TrxR2, at 25°C in 0.2 M Na, K-phosphate buffer (pH 7.4)); Rattus norvegicus [Sorrentino 2011]
- 0.2 mM for sennoside A (IC50 above 0.2 mM, isoform TrxR1, at 25°C in 0.2 M Na, K-phosphate buffer (pH 7.4)); Rattus norvegicus [Sorrentino 2011]
- 0.2 mM for sennoside A (IC50 above 0.2 mM, isoform TrxR2, at 25°C in 0.2 M Na, K-phosphate buffer (pH 7.4)); Rattus norvegicus [Sorrentino 2011]
- 0.2 mM for sennoside B (IC50 above 0.2 mM, isoform TrxR1, at 25°C in 0.2 M Na, K-phosphate buffer (pH 7.4)); Rattus norvegicus [Sorrentino 2011]
- 0.2 mM for sennoside B (IC50 above 0.2 mM, isoform TrxR2, at 25°C in 0.2 M Na, K-phosphate buffer (pH 7.4)); Rattus norvegicus [Sorrentino 2011]
- 0.2 mM for skyrin glucoside (IC50 above 0.2 mM, isoform TrxR1, at 25°C in 0.2 M Na, K-phosphate buffer (pH 7.4)); Rattus norvegicus [Sorrentino 2011]
- 0.2 mM for skyrin glucoside (IC50 above 0.2 mM, isoform TrxR2, at 25°C in 0.2 M Na, K-phosphate buffer (pH 7.4)); Rattus norvegicus [Sorrentino 2011]
- 0.38 mM for diallyl disulfide (25°C, 30 min preincubation in assay with 5,5'-dithiobis(2-nitrobenzoic acid) as substrate); Homo sapiens [Hu 2007]
- 0.513 mM for leukotriene A4 methyl ester (0.06 mM, IC50: 0.513 mM); Rattus norvegicus [Cassidy 2006]
- 0.529 mM for Cd2+ (pH 7.5, 50°C); Meleagris gallopavo [Temel 2017]
- 0.61 mM for Fe3+ (pH 7.5, 50°C); Meleagris gallopavo [Temel 2017]
- 0.62 mM for myricetin (0.05 mM, strong inhibitory effect, IC50: 0.62 mM); Rattus norvegicus [Lu 2006]
- 0.97 mM for quercetin (0.05 mM, strong inhibitory effect, IC50: 0.97 mM); Rattus norvegicus [Lu 2006]
- 1.46 mM for Cu2+ (pH 7.5, 50°C); Meleagris gallopavo [Temel 2017]
- 3.4 mM for Zn2+ (pH 7.5, 50°C); Meleagris gallopavo [Temel 2017]

Enzyme: EC 1.8.1.9: thioredoxin-disulfide reductase.

References:
[Williams 1976] Williams, C.H. Flavin-containing dehydrogenases (1976), The Enzymes, 3rd Ed. (Boyer, P. D. , ed. ), 13, 89-173.
[Watabe 1999] Watabe, S.; Makino, Y.; Ogawa, K.; Hiroi, T.; Yamamoto, Y.; Takahashi, S.Y. Mitochondrial thioredoxin reductase in bovine adrenal cortex its purification, properties, nucleotide/amino acid sequences, and identification of selenocysteine (1999), Eur. J. Biochem., 264, 74-84.
[Xia 2003] Xia, L.; Nordman, T.; Olsson, J.M.; Damdimopoulos, A.; Bjorkhem-Bergman, L.; Nalvarte, I.; Eriksson, L.C.; Arner, E.S.; Spyrou, G.; Bjornstedt, M. The mammalian cytosolic selenoenzyme thioredoxin reductase reduces ubiquinone. A novel mechanism for defense against oxidative stress (2003), J. Biol. Chem., 278, 2141-2146.
[Maggioli 2004] Maggioli, G.; Piacenza, L.; Carambula, B.; Carmona, C. Purification, characterization, and immunolocalization of a thioredoxin reductase from adult (2004), J. Parasitol., 90, 205-211.
[Andricopulo 2006] Andricopulo, A.D.; Akoachere, M.B.; Krogh, R.; Nickel, C.; McLeish, M.J.; Kenyon, G.L.; Arscott, L.D.; Williams, C.H.; Davioud-Charvet, E.; Becker, K. Specific inhibitors of Plasmodium falciparum thioredoxin reductase as potential antimalarial agents (2006), Bioorg. Med. Chem. Lett., 16, 2283-2292.
[Lu 2006] Lu, J.; Papp, L.V.; Fang, J.; Rodriguez-Nieto, S.; Zhivotovsky, B.; Holmgren, A. Inhibition of Mammalian thioredoxin reductase by some flavonoids: implications for myricetin and quercetin anticancer activity (2006), Cancer Res., 66, 4410-4418.
[Cassidy 2006] Cassidy, P.B.; Edes, K.; Nelson, C.C.; Parsawar, K.; Fitzpatrick, F.A.; Moos, P.J. Thioredoxin reductase is required for the inactivation of tumor suppressor p53 and for apoptosis induced by endogenous electrophiles (2006), Carcinogenesis, 27, 2538-2549.
[Fang 2006] Fang, J.; Holmgren, A. Inhibition of thioredoxin and thioredoxin reductase by 4-hydroxy-2-nonenal in vitro and in vivo (2006), J. Am. Chem. Soc., 128, 1879-1885.
[Fang 2005] Fang, J.; Lu, J.; Holmgren, A. Thioredoxin reductase is irreversibly modified by curcumin: a novel molecular mechanism for its anticancer activity (2005), J. Biol. Chem., 280, 25284-25290.
[Turanov 2006] Turanov, A.A.; Su, D.; Gladyshev, V.N. Characterization of alternative cytosolic forms and cellular targets of mouse mitochondrial thioredoxin reductase (2006), J. Biol. Chem., 281, 22953-22963.
[Gray 2007] Gray, J.P.; Heck, D.E.; Mishin, V.; Smith, P.J.; Hong, J.Y.; Thiruchelvam, M.; Cory-Slechta, D.A.; Laskin, D.L.; Laskin, J.D. Paraquat increases cyanide-insensitive respiration in murine lung epithelial cells by activating an NAD(P)H: paraquat oxidoreductase: Identification of the enzyme as thioredoxin reductase (2007), J. Biol. Chem., 282, 7939-7949.
[Powis 2006] Powis, G.; Wipf, P.; Lynch, S.M.; Birmingham, A.; Kirkpatrick, D.L. Molecular pharmacology and antitumor activity of palmarumycin-based inhibitors of thioredoxin reductase (2006), Mol. Cancer Ther., 5, 630-636.
[Omata 2006] Omata, Y.; Folan, M.; Shaw, M.; Messer, R.L.; Lockwood, P.E.; Hobbs, D.; Bouillaguet, S.; Sano, H.; Lewis, J.B.; Wataha, J.C. Sublethal concentrations of diverse gold compounds inhibit mammalian cytosolic thioredoxin reductase (TrxR1) (2006), Toxicol. In Vitro, 20, 882-890.
[Ruocco 2004] Ruocco, M.R.; Ruggiero, A.; Masullo, L.; Arcari, P.; Masullo, M. A 35 kDa NAD(P)H oxidase previously isolated from the archaeon Sulfolobus solfataricus is instead a thioredoxin reductase. (2004), Biochimie, 86, 883-892.
[Hu 2007] Hu, Y.; Urig, S.; Koncarevic, S.; Wu, X.; Fischer, M.; Rahlfs, S.; Mersch-Sundermann, V.; Becker, K. Glutathione- and thioredoxin-related enzymes are modulated by sulfur-containing chemopreventive agents (2007), Biol. Chem., 388, 1069-1081.
[Qiu 2008] Qiu, X.; Liu, Z.; Shao, W.Y.; Liu, X.; Jing, D.P.; Yu, Y.J.; An, L.K.; Huang, S.L.; Bu, X.Z.; Huang, Z.S.; Gu, L.Q. Synthesis and evaluation of curcumin analogues as potential thioredoxin reductase inhibitors (2008), Bioorg. Med. Chem., 16, 8035-8041.
[Liu 2008] Liu, Z.; Du, Z.Y.; Huang, Z.S.; Lee, K.S.; Gu, L.Q. Inhibition of thioredoxin reductase by curcumin analogs (2008), Biosci. Biotechnol. Biochem., 72, 2214-2218.
[Chew 2008] Chew, E.H.; Lu, J.; Bradshaw, T.D.; Holmgren, A. Thioredoxin reductase inhibition by antitumor quinols: a quinol pharmacophore effect correlating to antiproliferative activity (2008), FASEB J., 22, 2072-2083.
[Mura 2007] Mura, P.; Camalli, M.; Bindoli, A.; Sorrentino, F.; Casini, A.; Gabbiani, C.; Corsini, M.; Zanello, P.; Rigobello, M.P.; Messori, L. Activity of rat cytosolic thioredoxin reductase is strongly decreased by trans-[bis(2-amino-5-methylthiazole)tetrachlororuthenate(III)]: first report of relevant thioredoxin reductase inhibition for a ruthenium compound (2007), J. Med. Chem., 50, 5871-5874.
[Du 2009] Du, Y.; Wu, Y.; Cao, X.; Cui, W.; Zhang, H.; Tian, W.; Ji, M.; Holmgren, A.; Zhong, L. Inhibition of mammalian thioredoxin reductase by black tea and its constituents: implications for anticancer actions (2009), Biochimie, 91, 434-444.
[Chew 2010] Chew, E.H.; Nagle, A.A.; Zhang, Y.; Scarmagnani, S.; Palaniappan, P.; Bradshaw, T.D.; Holmgren, A.; Westwell, A.D. Cinnamaldehydes inhibit thioredoxin reductase and induce Nrf2: potential candidates for cancer therapy and chemoprevention (2010), Free Radic. Biol. Med., 48, 98-111.
[Tibodeau 2009] Tibodeau, J.; Benson, L.; Isham, C.; Owen, W.; Bible, K. The anticancer agent chaetocin is a competitive substrate and inhibitor of thioredoxin reductase (2009), Antioxid. Redox Signal., 11, 1097-1106.
[Wagner 2010] Wagner, C.; Sudati, J.H.; Nogueira, C.W.; Rocha, J.B. In vivo and in vitro inhibition of mice thioredoxin reductase by methylmercury (2010), Biometals, 23, 1171-1177.
[Sorrentino 2011] Sorrentino, F.; Karioti, A.; Gratteri, P.; Rigobello, M.P.; Scutari, G.; Messori, L.; Bindoli, A.; Chioccioli, M.; Gabbiani, C.; Bergonzi, M.C.; Bilia, A.R. Hypericins and thioredoxin reductase: Biochemical and docking studies disclose the molecular basis for effective inhibition by naphthodianthrones (2011), Bioorg. Med. Chem., 19, 631-641.
[Javvadi 2010] Javvadi, P.; Hertan, L.; Kosoff, R.; Datta, T.; Kolev, J.; Mick, R.; Tuttle, S.W.; Koumenis, C. Thioredoxin reductase-1 mediates curcumin-induced radiosensitization of squamous carcinoma cells (2010), Cancer Res., 70, 1941-1950.
[Vergara 2010] Vergara, E.; Casini, A.; Sorrentino, F.; Zava, O.; Cerrada, E.; Rigobello, M.P.; Bindoli, A.; Laguna, M.; Dyson, P.J. Anticancer therapeutics that target selenoenzymes: synthesis, characterization, in vitro cytotoxicity, and thioredoxin reductase inhibition of a series of gold(I) complexes containing hydrophilic phosphine ligands (2010), ChemMedChem, 5, 96-102.
[Lo 2009] Lo, Y.C.; Ko, T.P.; Su, W.C.; Su, T.L.; Wang, A.H. Terpyridine-platinum(II) complexes are effective inhibitors of mammalian topoisomerases and human thioredoxin reductase 1 (2009), J. Inorg. Biochem., 103, 1082-1092.
[Yan 2009] Yan, C.; Shieh, B.; Reigan, P.; Zhang, Z.; Colucci, M.A.; Chilloux, A.; Newsome, J.J.; Siegel, D.; Chan, D.; Moody, C.J.; Ross, D. Potent activity of indolequinones against human pancreatic cancer: identification of thioredoxin reductase as a potential target (2009), Mol. Pharmacol., 76, 163-172.
[Hudson 2010] Hudson, A.L.; Sotirchos, I.M.; Davey, M.W. Substrate specificity of the mitochondrial thioredoxin reductase of the parasitic nematode Haemonchus contortus (2010), Parasitol. Res., 107, 487-493.
[Kapoor 2011] Kapoor, G.; Banyal, H. Purification and characterization of Plasmodium berghei thioredoxin reductase (2011), Asian-australas. J. Anim. Sci., 5, 145-152.
[Arias 2012] Arias, D.G.; Regner, E.L.; Iglesias, A.A.; Guerrero, S.A. Entamoeba histolytica thioredoxin reductase: molecular and functional characterization of its atypical properties (2012), Biochim. Biophys. Acta, 1820, 1859-1866.
[Seo 2010] Seo, H.J.; Lee, Y.N. Characterization of Deinococcus radiophilus thioredoxin reductase active with both NADH and NADPH (2010), J. Microbiol., 48, 637-643.
[Parrilha 2014] Parrilha, G.L.; Ferraz, K.S.; Lessa, J.A.; de Oliveira, K.N.; Rodrigues, B.L.; Ramos, J.P.; Souza-Fagundes, E.M.; Ott, I.; Beraldo, H. Metal complexes with 2-acetylpyridine-N(4)-orthochlorophenylthiosemicarbazone cytotoxicity and effect on the enzymatic activity of thioredoxin reductase and glutathione reductase (2014), Eur. J. Med. Chem., 84, 537-544 .
[Lu 2013] Lu, J.; Vlamis-Gardikas, A.; Kandasamy, K.; Zhao, R.; Gustafsson, T.; Engstrand, L.; Hoffner, S.; Engman, L.; Holmgren, A. Inhibition of bacterial thioredoxin reductase An antibiotic mechanism targeting bacteria lacking glutathione (2013), FASEB J., 27, 1394-1403 .
[Temel 2017] Temel, Y.; Kufrevioglu, Ã.; Ciftci, M. Investigation of the effects of purification and characterization of turkey (Meleagris gallopavo) liver mitochondrial thioredoxin reductase enzyme and some metal ions on enzyme activity (2017), Turk. J. Chem., 41, 48-60 .
[Ren 2018] Ren, X.; Zou, L.; Lu, J.; Holmgren, A. Selenocysteine in mammalian thioredoxin reductase and application of ebselen as a therapeutic (2018), Free Radic. Biol. Med., 127, 238-247 .